L-selenocysteine biosynthesis II (archaea and eukaryotes)

Organisms with evidence: Chlamydomonas reinhardtii
Source: PlantCyc 17.0

Identifier: PWY-6281
Pathway class: L-selenocysteine Biosynthesis
Linked pathways: L-serine -> L-serine biosynthesis I
References: PMID 12110581, 12869703, 19279205, 19344749, 16508009, 17194211, 17346238

Summary:
Summary from MetaCyc: General Background Se0 is an essential trace element for many (but not all) organisms from all domains of life. For example among animals, mammals require selenium but some protists, such as Trypanosoma brucei, do not [PMID 19279205]. The green alga Chlamydomonas reinhardii contains selenoproteins, but land plants and yeast do not [PMID 12110581]. The best studied biological form of Se0 is the amino acid L-selenocysteine (sec). The compound display pages for Se0 and L-selenocysteine show links to enzymes in MetaCyc for which Se0 is functionally important. In addition, see EC 1.12.98.1, EC 1.12.98.3, EC 1.12.2.1 and EC 1.8.4.12. Se0 is also present in selenonucleosides that have been identified in bacterial tRNAs. Reviewed in [PMID 19344749]. In L-selenocysteine the thiol group of L-cysteine is replaced by a selenol group. L-selenocysteine is considered to be the 21st genetically encoded amino acid because it is co-translationally inserted into nacent polypeptide chains at an in-frame UGA nonsnense codon in the mRNA. This is done by a decoding mechanism that involves a selenocysteine insertion sequence (SECIS) element in the mRNA and coordinated interactions between RNA-protein complexes. A model for the role of these cytoplasmic and nuclear supramolecular complex interactions in L-selenocysteine biosynthesis has been proposed [PMID 16508009]. The function of L-selenocysteine in proteins remains to be completely defined, although its occurrence in the active site of some redox-active enzymes suggests a role in their catalytic mechanism. There are two known pathways for selenocysteine biosynthesis. One is found in bacteria (see pathway L-selenocysteine biosynthesis I (bacteria)) and the other is found in archaea and eukaryotes (this pathway), which has interesting phylogenetic implications. Reviewed in [PMID 19344749]. About This Pathway The pathway shown here is found in some archaea and eukaryotes, the best studied organisms being certain methanogens, and mammals [PMID 17194211]. It is an indirect, tRNA-dependent pathway for amino acid biosynthesis in which the amino acid is synthesized on its tRNA. A non-cognate amino acid is first attached to the tRNA and is then converted to the cognate amino acid by tRNA-dependent modifying enzymes. Other examples of an indirect, tRNA-dependent amino acid biosynthetic pathway are asparagine biosynthesis III (tRNA-dependent) and L-glutamine biosynthesis II (tRNA-dependent) (as compared with tRNA charging). The difference between this pathway and the bacterial L-selenocysteine biosynthetic pathway (L-selenocysteine biosynthesis I (bacteria)) is that in bacteria an L-seryl-[tRNAsec] is directly converted to an L-selenocysteinyl-[tRNAsec], whereas in archaea and eukaryotes an L-seryl-[tRNAsec] is first converted to an O-phospho-L-seryl-[tRNASec] by a kinase and the O-phosphoserine-containing product is transformed to L-selenocysteine by SepSecS. In both pathways, selenophosphate is the Se0 donor, synthesized from hydrogen selenide and ATP by selenophosphate synthetase (in [PMID 17346238]). Reviewed in [PMID 19344749, 18252769, 17916946]. In this pathway of L-selenocysteine biosynthesis on a tRNAsec, a tRNAsec is charged with L-serine. The seryl moiety of the an L-seryl-[tRNAsec] formed is phosphorylated by O-phosphoseryl-tRNAsec kinase to form an an O-phospho-L-seryl-[tRNASec] intermediate which is then modified to an L-selenocysteinyl-[tRNAsec] by O-phosphoseryl-tRNA:selenocysteinyl-tRNA synthase. Thus, the backbone for L-selenocysteine is L-serine. Although the pathway is identical in archaea and eukaryota, a difference between them in a tRNAsec identity elements for the phosphorylation reaction has been found. Reviewed in [PMID 18252769, 17916946]. The seryl-tRNA synthetase step in this pathway is shared among bacteria, archaea and eukaryota. However, this pathway then diverges from the bacterial pathway. In the bacterial L-selenocysteine biosynthetic pathway selenocysteine synthase converts an L-seryl-[tRNAsec] to an L-selenocysteinyl-[tRNAsec] and L-selenocysteine is incorporated into proteins using an RNA element that facilitates UGA recognition and the selenocysteine-specific elongation factor SelB (see pathway L-selenocysteine biosynthesis I (bacteria)). In this archaeal and eukaryotic pathway an L-seryl-[tRNAsec] is first converted to an O-phospho-L-seryl-[tRNASec] by O-phosphoseryl-tRNAsec kinase and the bound 3-phospho-L-serine is converted to L-selenocysteine by O-phosphoseryl-tRNA:selenocysteinyl-tRNA synthase using selenophosphate. Reviewed in [PMID 18252769, 17916946].

Reactions in order:
1. a tRNAsec + L-serine + ATP => an L-seryl-[tRNAsec] + pyrophosphate + AMP (EC 6.1.1.11; RXN0-2161)
   no enzyme is linked to this step in the database
2. an L-seryl-[tRNAsec] + ATP <=> an O-phospho-L-seryl-[tRNASec] + ADP + H+ (EC 2.7.1.164; RXN-10038)
   no enzyme is linked to this step in the database
3. H2O + selenide + ATP => selenophosphate + phosphate + AMP (EC 2.7.9.3; 2.7.9.3-RXN)
   no enzyme is linked to this step in the database
4. an O-phospho-L-seryl-[tRNASec] + selenophosphate + H2O => an L-selenocysteinyl-[tRNAsec] + 2 phosphate (EC 2.9.1.2; RXN-10039)
   no enzyme is linked to this step in the database
   follows step 2
